Pathway figure: The Neuroimmune Basis of Fatigue
Paper: The Neuroimmune Basis of Fatigue. Robert DANTZER, et al. Trends Neurosci. ;37(1):39-46. PMC3889707, F1
Text mining of the figure suggests these Homo sapiens genes: TYRP1, IDO1, GCH1

Caption: Systemic inflammation, which can be caused by a number of factors, involves both innate immune cells and T lymphocytes. The proinflammatory cytokines that are produced de novo by these cells affect the bioavailability of amino acid precursors of neurotransmitters. Specifically, peripheral proinflammatory cytokines activate guanosine-triphosphate cyclohydrolase-1 (GTP-CH1), which mediates synthesis of neopterin by macrophages. This results in a relative deficit in tetrahydrobiopterin (BH4), an essential cofactor of aromatic amino acid hydroxylase enzymes used in the synthesis of dopamine, norepinephrine and serotonin. BH4 is also a co-factor for the synthesis of nitric oxide by inducible nitric oxide synthase. Proinflammatory cytokines also activate indoleamine 2,3 dioxygenase (IDO) in macrophages and dendritic cells, which degrades tryptophan (TRP) along the kynurenine (KYN) pathway. Kynurenine competes with tryptophan for entry into the brain. Kynurenine is further metabolized by activated microglia into 3-hydroxy kynurenine and quinolinic acid, which are both potent radical donors. Quinolinic acid acts also as an agonist of N-methyl-D-aspartic acid (NMDA) receptors and promotes neurotoxicity. The conversion of kynurenine into kynurenic acid, which acts as an antagonist of NMDA receptors, takes place in astrocytes. However, in conditions of inflammation this potentially neuroprotective pathway is less effective than the pathway leading to quinolinic acid.Peripheral inflammatory mediators activate immune-to-brain communication pathways including afferent nerves. This leads to the local synthesis of inflammatory mediators that affect neuronal function and structure directly or via impairment of the neuronal environment, reduction of the synthesis of neurotrophic factors, and oxidative stress. These effects are rarely sufficient to cause neurotoxicity but they can easily potentiate the neurotoxic activity of a number of other factors. Activation of the pituitary-adrenal axis by proinflammatory cytokines under the combined effect of corticotrophin-releasing hormone and vasopressin (not shown in the graph) should normally contribute to down-regulation of the inflammatory response both at the periphery and in the central nervous system via the production of cortisol and the anti-inflammatory properties of vasopressin. However, this effect can be compromised by the development of cortisol resistance during inflammation. Adverse behavioral responses are the ultimate consequence of activation of these pathways. Red arrows signify the direction of change in a specific inflammatory mediator, enzyme or molecule following systemic inflammation, processes at similar levels, (e.g. both peripheral and central causes of inflammation) highlighted with a common color.
